Sphingolipid metabolism in an unnamed organism
Subsystem of iRhto1108C (BioModels MODEL2408140001), a genome-scale metabolic model of an unnamed organism. It holds 8 reactions and 9 genes.
The model assigns no subsystems; reactions are grouped by the KEGG pathway of their KEGG reaction, so a group may be only a fragment of its pathway.

1. serine palmitotransferase (SERPT_r), EC 2.3.1.50
   H+ + palmitoyl-CoA + L-serine -> 3-ketosphinganine + CO2 + CoA  (endoplasmic reticulum)
   Genes: LCB2 and LCB1
   KEGG R01281

2. 3-dehydrosphinganine reductase (3DSPHR_r), EC 1.1.1.102
   3-ketosphinganine + H+ + NADPH -> NADP(+) + sphinganine  (endoplasmic reticulum)
   Genes: TSC10
   KEGG R02978

3. phytosphingosine synthesis (PSPHS_r), EC 1.14.18.5
   H+ + NADPH + oxygen + sphinganine -> H2O + NADP(+) + phytosphingosine  (endoplasmic reticulum)
   Genes: SUR2
   KEGG R06525

4. ceramide-2 synthase (26C) (CERS2A26_r), EC 2.3.1.24
   hexacosanoyl-CoA + phytosphingosine -> ceramide-2 (C26) + CoA + 5 H+  (endoplasmic reticulum)
   Genes: CERS1_rt or CERS2_rt
   KEGG R06527

5. sphingolipid long chain base kinase (sphinganine) (SLCBK1_r), EC 2.7.1.91
   ATP + sphinganine -> ADP + H+ + sphinganine 1-phosphate  (endoplasmic reticulum)
   Genes: LCB5
   KEGG R02976

6. sphinganine phosphate lyase (SPHPL_r), EC 4.1.2.27
   sphinganine 1-phosphate -> O-phosphoethanolamine + hexadecanal  (endoplasmic reticulum)
   Genes: DPL1
   KEGG R02464

7. sphingoid base-phosphate phosphatase (sphinganine 1-phosphatase) (SBPP1_r), EC 3.1.3.4
   H2O + sphinganine 1-phosphate -> phosphate + sphinganine  (endoplasmic reticulum)
   Genes: YSR3
   KEGG R06520

8. ceramide-1 synthase (26C) (CERS126_c), EC 2.3.1.24
   hexacosanoyl-CoA + sphinganine -> ceramide-1 (C26) + CoA + 5 H+  (endoplasmic reticulum)
   Genes: CERS1_rt or CERS2_rt
   KEGG R06517